L-talo-gamma-lactone
Danio rerio, Comparative Toxicogenomics Database, MeSH C510913

Effects on cell and tissue processes:
- [bisphenol A affects carbohydrate metabolic process] which affects the abundance of L-talo-gamma-lactone, in Tissues (PMID 36152365)
- [bisphenol AF affects carbohydrate metabolic process] which affects the abundance of L-talo-gamma-lactone, in Tissues (PMID 36152365)
- [bisphenol B affects carbohydrate metabolic process] which affects the abundance of L-talo-gamma-lactone, in Tissues (PMID 36152365)
- [bisphenol F affects carbohydrate metabolic process] which affects the abundance of L-talo-gamma-lactone, in Tissues (PMID 36152365)
- [bisphenol S affects carbohydrate metabolic process] which affects the abundance of L-talo-gamma-lactone, in Tissues (PMID 36152365)
